Reaction: 2 Peptide = bradykinin + H2O
Not balanced or not checked.
Compounds:
- Peptide (MNXM1104003; sabiorkM:2562), C4H6N2O3*2, charge 0, SMILES [*]C(N)C(=O)NC([*])C(=O)O
- bradykinin (MNXM2505; chebi:132988), C50H75N15O11, charge 2, SMILES NC(=[NH2+])NCCC[C@H](NC(=O)[C@H](CC1=CC=CC=C1)NC(=O)[C@@H]1CCCN1C(=O)[C@H](CO)NC(=O)[C@H](CC1=CC=CC=C1)NC(=O)CNC(=O)[C@@H]1CCCN1C(=O)[C@@H]1CCCN1C(=O)[C@@H]([NH3+])CCCNC(N)=[NH2+])C(=O)[O-]
- H2O (WATER; mnx:WATER), H2O, charge 0, SMILES [H]O[H]

The same reaction in each source database:
- SABIO-RK: H2O + Bradykinin = 2 Peptide

Names: bleomycin hydrolase
EC numbers: 3.4.22.40 (bleomycin hydrolase)
Source identifiers: SABIO-RK 9971
MetaNetX MNXR134156
